Targeting the regulation of aberrant protein production pathway in gastrointestinal cancer treatment
Targeting the regulation of aberrant protein production pathway in gastrointestinal cancer treatment. Hiromichi Sato, et al. Front Oncol. 2022;12:1018333. PMC9634730, F1

The role of endogenous immune stimulatory noncoding RNA 7SL1 in the pathway for the regulation of the aberrant protein production (RAPP) and its possible application in cancer therapy. (A) Transcriptional regulation of 7SL1 and the downstream mechanism for tumor suppressor tumor protein P53 (TP53). MYC, proto-oncogene, basic helix-loop-helix (BHLH) transcription factor (MYC); FOXP3, forkhead box P3; PRC2, polycomb repression complex 2; SUZ12, SUZ12 polycomb repressive complex 2 subunit; EZH2, enhancer of zeste 2 polycomb repressive complex 2 subunit; Pol II, RNA polymerase II; Pol III, RNA polymerase III; SRP, signal recognition particle; RIG-1, retinoic acid-inducible gene 1 protein; MDA5, melanoma differentiation-associated gene 5; HuR, embryonic lethal, abnormal vision, Drosophila (ELAV)-like 1, Hu antigen R. (B) Although the unshielded 7SL1-mediated stimulation of tumor tissues can result in disease progression, the exosomal delivery of 7SL1 or its combination with engineering chimeric antigen receptor (CAR)-T cells can stimulate an anti-tumor effect and lead to a favorable disease outcome. Ag, antigen.

Candidate Homo sapiens genes, from OCR of the figure and alias matching: MYC, FOXP3, TP53
